TTYH2
Organism: Homo sapiens
Identifier: Q9BSA4
Protein name: Protein tweety homolog 2

Regulation collected from pathway and interaction resources:
NEDD4L (E3 ubiquitin-protein ligase NEDD4-like) inhibits TTYH2 [SIGNOR, Wang; PMID 18577513]
Binding partners, no direction known: IKBKG [InnateDB, Lit-BM-17; PMID 20098747]

Intercellular roles and location: cell surface, extracellular, intracellular, ion channel, plasma membrane, plasma membrane transmembrane, transmembrane, transporter